Lipid scavenging by extracellular arthropod-borne pathogens
Lipid hijacking: A unifying theme in vector-borne diseases. Anya J O'Neal, et al. eLife. 2020;9:e61675. PMC7595734, F3

Certain pathogens can obtain nutrients directly from their environment and may not require host cell invasion for lipid uptake. (A) Borrelia spp. are extracellular bacteria and acquire lipids directly from mammalian cells and the blood. B. burgdorferi also organizes its membrane into eukaryotic-like lipid rafts. (B) Trypanosoma brucei is extracellular in both mammalian and arthropod hosts. These parasites acquire various lipids from the blood and can synthesize their own fatty acids using the type II fatty acid synthase system (FASII) and the microsomal elongase pathway when resources are restricted. In the tsetse fly, the enzyme acetyl coenzyme A carboxylase (ACC) regulates the microsomal elongase pathway based on lipid abundance. (C) Trypanosoma cruzi is extracellular in its trypomastigote and epimastigote forms. Within the triatomine, epimastigotes acquire various lipids from the blood meal. Additional lipids function as signaling molecules and promote the differentiation from epimastigotes into metacyclic trypomastigotes. At this stage, metacyclic trypomastigotes may be deposited in the skin of a mammal before invading cells to become amastigotes. Intracellular amastigotes transform into trypomastigotes, burst out of host cells, and enter the bloodstream. PC = phosphatidylcholine, PG = phosphatidylglycerol, HDL = high density lipoprotein, LDL = low density lipoprotein, LPL = lysophospholipid, TAG = triacylglycerol, SM = sphingomyelin, PL = phospholipid, LPC = lysophosphatidylcholine, OA = oleic acid.

Text mining of the figure suggests these Homo sapiens genes: PC, LPL, FAS
